Subunit: CRABP2
Organism: Homo sapiens

Complexes listed under this subunit:
RAreceptor_RXRG: CRABP2, RXRG [CellChatDB, CellPhoneDB]
RAreceptor_RARA: RARA, CRABP2 [CellChatDB, CellPhoneDB]
RAreceptor_RARB: RARB, CRABP2 [CellChatDB, CellPhoneDB]
RAreceptor_RARG: RARG, CRABP2 [CellChatDB, CellPhoneDB]
RAreceptor_RARG_RXRG: RARG, CRABP2, RXRG [CellChatDB, CellPhoneDB]
CRABP2 x2 [PDB; PDB:4qgv, PDB:2fs7, PDB:1xca, PDB:7ry5, PDB:3f9d, PDB:3fek, PDB:4ykm, PDB:3fel]